EC 1.21.98.2: dichlorochromopyrrolate synthase (BRENDA)
Reaction: 2 3-(7-chloroindol-3-yl)-2-iminopropanoate + H2O2 = dichlorochromopyrrolate + NH3 + 2 H2O
Class: Oxidoreductases > Catalysing the reaction X-H + Y-H = X-Y > With other, known, physiological acceptors
Synonyms: RebD
MetaCyc pathways: K-252 biosynthesis; rebeccamycin biosynthesis; staurosporine biosynthesis; violacein biosynthesis

Protein:
- Streptomyces sp. [Spolitak 2015]
- rebD (Q8KHV6); Lentzea aerocolonigenes, Lentzea aerocolonigenes ATCC 39243 [Howard-Jones 2005, Nishizawa 2006, Onaka 2003]

Reaction and mechanism:
- 2 3-(7-chloroindol-3-yl)-2-iminopropanoate + H2O2 = dichlorochromopyrrolate + NH3 + 2 H2O (peroxidative reaction mechanism for oxidative coupling catalyzed by RebD to form chromopyrrolic acid in the biosynthesis of rebeccamycin, and analysis of the intermediates in the enzyme RebD reaction, overview); Streptomyces sp. [Spolitak 2015]

Natural substrates and products:
- RebD is a heme-containing peroxidase-like enzyme that catalyzes the oxidative linking of two tryptophan skeletons to form dichlorochromopyrrolic acid. RebD reacts as a peroxidase forming two indole-3-pyruvic acid imine radicals that recombine as a CC bond in the chromopyrrolic acid. When catalase is included to remove H2O2, chromopyrrolic acid can still be formed because the indole-3-pyruvic acid imine rapidly reduces RebD, which reacts with O2, utilizing oxidase-peroxidase chemistry to produce chromopyrrolic acid. Reduced RebD can also react with H2O2 forming Cpd II (state of a hemoprotein that is 1 equivalent of oxidation greater than the ferric form and contains an oxoferryl center) directly, which can oxidize indole-3-pyruvic acid imine. Competitng robust catalase activity of RebD; Streptomyces sp. [Spolitak 2015]
- 2 3-(7-chloroindol-3-yl)-2-iminopropanoate + H2O2 -> dichlorochromopyrrolate + NH3 + 2 H2O; Streptomyces sp. [Spolitak 2015]
- 4 2-imino-3-(7-chloroindol-3-yl)propanoate + O2 -> 2 dichlorochromopyrrolate + 2 NH3 + 2 H2O (rebeccamycin biosynthetic pathway); Lentzea aerocolonigenes, Lentzea aerocolonigenes ATCC 39243 [Howard-Jones 2005, Nishizawa 2006]
- 7-chloroindole-3-pyruvic acid + 7-chlorotryptophan + O2 -> 11,11'-dichlorochromopyrrolic acid + NH3 + H2O (RebD is involved in the construction of a bisindole structure by catalyzing a coupling reaction between 7-chlorotryptophan and 7-chloroindole-3-pyruvic acid); Lentzea aerocolonigenes, Lentzea aerocolonigenes ATCC 39243 [Onaka 2003]

Substrates and products:
- RebD acts as an efficient catalase, effecting the disproportionation of hydrogen peroxide to give oxygen and water; Lentzea aerocolonigenes, Lentzea aerocolonigenes ATCC 39243 [Howard-Jones 2005]
- the enzyme has both catalase and chromopyrrolic acid synthase activity. The enzyme acts as an efficient catalase, effecting the disproportionation of hydrogen peroxide to give oxygen and (presumably) water. The enzyme on its own is incompetent with L-tryptophan; Lentzea aerocolonigenes, Lentzea aerocolonigenes ATCC 39243 [Howard-Jones 2005]
- the enzyme is reduced by indole-3-pyruvic acid imine; Streptomyces sp. [Spolitak 2015]
- (2E)-2-[(E)-[1-carboxy-2-(1H-indol-3-yl)ethylidene]amino]-3-(2,3-dihydro-1H-indol-3-yl)prop-2-enoic acid + O2 -> 3-(2,3-dihydro-1H-indol-3-yl)-4-(1H-indol-3-yl)-1H-pyrrole-2,5-dicarboxylic acid + NH3 + H2O; Lentzea aerocolonigenes, Lentzea aerocolonigenes ATCC 39243 [Nishizawa 2006]
- (2E)-2-[(E)-[1-carboxy-2-(7-chloro-1H-indol-3-yl)ethylidene]amino]-3-(7-chloro-2,3-dihydro-1H-indol-3-yl)prop-2-enoic acid + O2 -> 3-(7-chloro-2,3-dihydro-1H-indol-3-yl)-4-(7-chloro-1H-indol-3-yl)-1H-pyrrole-2,5-dicarboxylic acid + NH3 + H2O; Lentzea aerocolonigenes, Lentzea aerocolonigenes ATCC 39243 [Nishizawa 2006]
- 2 3-(7-chloroindol-3-yl)-2-iminopropanoate + H2O2 -> dichlorochromopyrrolate + NH3 + 2 H2O (the enzyme performs an unusual biosynthetic step for a hemoprotein in that it forms C-C bonds that link the Trp-derived moieties together); Streptomyces sp. [Spolitak 2015]
- 2-imino-3-(7-chloroindol-3-yl)propanoate + O2 -> dichlorochromopyrrolate + NH3 + H2O; Lentzea aerocolonigenes, Lentzea aerocolonigenes ATCC 39243 [Howard-Jones 2005, Nishizawa 2006]
- 4 2-imino-3-(7-chloroindol-3-yl)propanoate + O2 -> 2 dichlorochromopyrrolate + 2 NH3 + 2 H2O; Lentzea aerocolonigenes, Lentzea aerocolonigenes ATCC 39243 [Howard-Jones 2005, Nishizawa 2006]

Cofactors:
- FAD; Lentzea aerocolonigenes [Howard-Jones 2005]
- flavin; Lentzea aerocolonigenes [Nishizawa 2006]
- heme; Lentzea aerocolonigenes [Nishizawa 2006]
- heme (a heme-containing peroxidase-like enzyme); Streptomyces sp. [Spolitak 2015]
- heme (contains one molecule of heme b per monomer); Lentzea aerocolonigenes [Howard-Jones 2005]
- heme (the cytochrome cofactor is noncovalently bound to the enzyme); Lentzea aerocolonigenes [Nishizawa 2006]
- heme (the enzyme contains 1.8 heme centers per polypeptide); Lentzea aerocolonigenes [Howard-Jones 2005]

Metals and ions:
- does not contain Zn2+, Co2+, Ni2+, Mn2+, Co2+, and Mg2+; Lentzea aerocolonigenes [Howard-Jones 2005]
- Fe (contains non-heme iron that is not part of an iron-sulfur center); Lentzea aerocolonigenes [Howard-Jones 2005]
- Fe (heme protein); Streptomyces sp. [Spolitak 2015]
- Iron (the enzyme contains 2.93 iron centers per polypeptide); Lentzea aerocolonigenes [Howard-Jones 2005]

Function:
- metabolism (a key enzyme in the biosynthetic pathways leading to indolocarbazole natural products); Lentzea aerocolonigenes [Nishizawa 2006]
- metabolism (the enzyme is involved in the pathway for the biosynthesis of rebeccamycin, i.e. 1,11-dichloro-12-(4-O-methyl-beta-D-glucopyranosyl)-12,13-dihydro-5H-indolo[2,3-a]pyrrolo[3,4-c]carbazole-5,7(6H)-dione, overview. H2O2 produced from the RebO reaction with Trp to form indole-3-pyruvic acid imine can be used to form Cpd I (state of a hemoprotein that is 2 equivalents of oxidation greater than the ferric form and contains an oxoferryl center (FeIV=O) plus a porphyrin p-cation radical) on RebD, and the Cpd I then via radical chemistry forms the C-C bond that links the tryptophan moieties in chromopyrrolic acid); Streptomyces sp. [Spolitak 2015]

Subunits:
- dimer; Lentzea aerocolonigenes [Howard-Jones 2005]
- dimer (2 * 56000, SDS-PAGE); Lentzea aerocolonigenes [Howard-Jones 2005]

Molecular weight:
- 110000 Da (gel filtration); Lentzea aerocolonigenes [Howard-Jones 2005]
- 113000 Da (MALDI-TOF mass spectrometry); Lentzea aerocolonigenes [Howard-Jones 2005]
- 113000 Da (gel filtration, MALDI-TOF mass spectrometry); Lentzea aerocolonigenes [Howard-Jones 2005]
- 56000 Da (2 * 56000, SDS-PAGE); Lentzea aerocolonigenes [Howard-Jones 2005]

pH optimum:
- 7.5 (assay at); Streptomyces sp. [Spolitak 2015]

Temperature optimum:
- 25 °C (assay at); Streptomyces sp. [Spolitak 2015]

Cloning:
- expressed in Escherichia coli; Lentzea aerocolonigenes [Nishizawa 2006]
- expressed in Escherichia coli BL21(DE3) cells; Lentzea aerocolonigenes [Howard-Jones 2005]
- overproduced as a C-terminally His6-tagged protein, expression in Escherichia coli; Lentzea aerocolonigenes [Howard-Jones 2005]
- rebD, recombinant expression of C-terminally His6-tagged enzyme in Escherichia coli strain BL21(DE3); Streptomyces sp. [Spolitak 2015]

Purification:
- Ni-NTA column chromatography, and Superdex 200 gel filtration; Lentzea aerocolonigenes [Howard-Jones 2005]
- purified as a C-terminally His6-tagged protein; Lentzea aerocolonigenes [Howard-Jones 2005]

Names used:
- RebD; Lentzea aerocolonigenes, Streptomyces sp. [Howard-Jones 2005, Nishizawa 2006, Onaka 2003, Spolitak 2015]

References:
[Howard-Jones 2005] Howard-Jones, A.R.; Walsh, C.T. Enzymatic generation of the chromopyrrolic acid scaffold of rebeccamycin by the tandem action of RebO and RebD (2005), Biochemistry, 44, 15652-15663.
[Nishizawa 2006] Nishizawa, T.; Grüschow, S.; Jayamaha, D.H.; Nishizawa-Harada, C.; Sherman, D.H. Enzymatic assembly of the bis-indole core of rebeccamycin (2006), J. Am. Chem. Soc., 128, 724-725.
[Onaka 2003] Onaka, H.; Taniguchi, S.; Igarashi, Y.; Furumai, T. Characterization of the biosynthetic gene cluster of rebeccamycin from Lechevalieria aerocolonigenes ATCC 39243 (2003), Biosci. Biotechnol. Biochem., 67, 127-138.
[Spolitak 2015] Spolitak, T.; Ballou, D.P. Evidence for catalytic intermediates involved in generating the chromopyrrolic acid scaffold of rebeccamycin by RebO and RebD (2015), Arch. Biochem. Biophys., 573, 111-119.